Reaction: tetradecanoate + ACP = myristoyl-[acyl-carrier protein] + H2O
Not balanced or not checked.

The same reaction in each source database:
- ModelSEED: H2O + Myristoyl-ACP = H+ + Myristic acid + ACP

Names: R08159; Acyl-[acyl-carrier-protein] hydrolase; acyl-acp hydrolase (c14:0); tetradecanoyl-[acyl-carrier protein] hydrolase; oleoyl-[acyl-carrier-protein] hydrolase
EC numbers: 3.1.2.14 (oleoyl-[acyl-carrier-protein] hydrolase)
Source identifiers: ModelSEED rxn08434
MetaNetX MNXR150158
